25-hydroxy-24-oxocalciol (cpd39883) in ModelSEED biochemistry

formula C27H42O3, charge 0; SMILES C=C1CC[C@H](O)C/C1=C/C=C1\CCC[C@]2(C)[C@@H]([C@H](C)CCC(=O)C(C)(C)O)CC[C@@H]12; InChIKey DDZHNKIBJQESJA-AHMPPUFCSA-N

Synonyms: (3S,5Z,7E)-3,25-dihydroxy-9,10-secocholesta-5,7,10-trien-24-one; 24-Keto-25-hydroxyvitamin D3; 24-oxo-25(OH)D3; 24-oxo-25-hydroxyvitamin D3; 24-oxocalcidiol; 25-Hydroxy-24-oxocholecalciferol; 25-Hydroxy-24-oxovitamin D3; 25-hydroxy-24-oxovitamin D3

ChEBI 47805

Formed in:
- O2 + 2 H+ + 2 Reduced adrenodoxin + secalciferol <=> 2 H2O + 2 Oxidized adrenodoxin + 25-hydroxy-24-oxocalciol (rxn52763)
Consumed in:
- O2 + 2 H+ + 2 Reduced adrenodoxin + 25-hydroxy-24-oxocalciol <=> H2O + 2 Oxidized adrenodoxin + (1S)-1,25-dihydroxy-24-oxocalciol (rxn52743)
- O2 + 2 H+ + 2 Reduced adrenodoxin + 25-hydroxy-24-oxocalciol <=> H2O + 2 Oxidized adrenodoxin + 23S,25-dihydroxy-24-oxocholecalciferol (rxn52780)